Relations of Homo sapiens PDE1B in Comparative Toxicogenomics Database, through Pathway Commons
Pathway Commons computed the links between genes from records about chemicals. Many just mean that two genes share a chemical or a treatment in the cited papers.

PDE1B is affected by 4,4'-sulfonyldiphenol [PMID 27685785]; CGP 52608 [PMID 28238834]; N(alpha)-methyl-L-tryptophan [PMID 31054353]; S-(1,2-dichlorovinyl)-L-cysteine [PMID 35811015]; aflatoxin B1 [PMID 30157460]; all-trans-retinoic acid [PMID 33167477]; benzo[a]pyrene [PMID 27901495]; bis(2-ethylhexyl) phthalate [PMID 31163220]; bisphenol A [PMID 31601247]; cytarabine [PMID 21198554]; disodium selenite [PMID 16705456]; ethylparaben [PMID 37690743]; fulvestrant [PMID 31601247]; lipopolysaccharide [PMID 35811015]; pinostrobin [PMID 37777166]; sodium arsenite [PMID 28589171]; sunitinib [PMID 31533062]; triclosan [PMID 30510588].
PDE1B is in a complex with RORA.